GONZALI_SUCROSE_UP
Arabidopsis thaliana, PlantGSEA

Strongly induced  responsive to sucrose when Suc modulated is greater than 3fold (Table S1 PubmedID:16463203)

Collection: Literature

Genes (365):
FKD1, TYRDC, F3H, NOP56, WAG1, AT1G23410, AT3G15650, ASN2, XYP1, AT1G20950, SQD1, AT1G50110, AT3G25290, AT4G30650, SERAT2;2, AT2G18210, UPM1, VDAC3, iPGAM1, AMY3, AT1G78060, MYB17, AT1G48560, RLK902, AT5G27010,
AT3G11964, AT5G37970, GR-RBP3, AT1G77550, AT2G18900, CXE13, APL4, ATK3, EMB2762, RPS10, AT1G30960, GER2, GH9B8, AT1G48570, AT3G05600, AT2G35040, AT1G51380, ADG1, EMB2785, mMDH2, CHIL, AT3G06035, AT5G48470, BIP1, AT1G53645,
HSP60, AT4G26600, AT5G15980, AT5G41670, TT5, APS3, AT3G01410, AT2G39530, NDPK3, CML38, GPT2, HDA3, FAS4, AT5G53420, TPS5, AT4G30020, AT3G05470, AIL5, AT1G15480, DPE2, RHS19, LTP6, CLPB3, AT4G24830, PAP10,
AT4G29520, FTSZ2-2, AT3G57490, OEP16-1, AT1G70270, SWA1, AT1G10850, MTA, GBF6, TSA1, G6PD3, AT2G15000, AT5G28370, TRM7, ST4A, AT3G10530, CYCD3;1, AT3G53560, UGT84A2, AT3G53940, AR192, AT4G01780, AT3G52170, PKp3, TT4,
MCM3, AT5G01260, AT3G12860, CYP96A1, RFNR1, ORS1, LAC1, AT1G72940, AT3G27230, AT5G20080, CT-BMY, AT5G55450, GRP23, ATLP-1, MYB111, LON1, AT5G17010, AT1G80170, EDA9, AT3G01800, EDA36, OPR3, NIT3, AT2G25530, AT3G05060,
PHS1, ASA2, KAT5, NIR1, ABCI20, AT1G34340, AT5G42150, GYRA, FLA16, AT1G65900, PSAT, SEX4, ADK2, AT1G65920, AT5G66420, AT2G31390, ST4B, NAP57, AT2G37690, IQD24, XTH31, AT2G32220, AGP30, AT5G67200, AT4G31810,
AT1G70985, AT5G44500, AT3G13930, BAM5, AOS, AT5G20740, AOC1, AT3G27570, PHS2, AT4G15640, KEA2, ECB2, AT3G18600, GBSS1, AT3G03770, AT4G35850, NFD3, PAI3, POK1, WAG2, TIM50, AT3G55605, EMB2771, MDAR6, TCP4,
SAL1, RGP1, PS2, PHB4, UNG, UBP21, AT2G43550, GLX1, AT5G47455, AT4G21140, FLA15, AT3G09720, WDR5a, AT1G76580, CYP77B1, AT2G35790, Cpn60beta2, BGAL3, DUT1, AT3G07320, AT4G27900, FLS1, AT2G45290, LSF1, TPPB,
AT4G02930, OMR1, RNR1, AT2G28790, SBE2.2, AT1G73620, AT2G37240, AT1G43910, PLP6, CPZ, THI1, AT5G27330, AK-HSDH I, AT5G27390, AT3G15680, AT1G55210, AT1G23100, NFD6, AT3G13560, GDU4, AT2G25625, NUC-L1, AT1G22410, NCRK, AT5G40150,
AT5G50740, RHM1, RACK1C_AT, AT4G31890, AT3G02650, CLT3, PRMT3, AT1G71850, AT5G02050, AT5G21100, NRT1.7, HB2, TBL41, ADT1, APL3, BCS1, UGT78D1, AT5G56350, AT2G42710, ATPMEPCRB, AT2G24390, AO, MCM2, MAT3, AT5G05990,
AT1G77670, ROC2, AT3G08640, PDLP2, ENO1, AT5G38720, AT5G54370, AT3G23330, AT1G73600, BPEp, AT1G28395, AT2G29670, AT5G08565, AT1G75580, AT5G02590, PMEAMT, AT4G15620, AT1G27050, AT5G58900, PUR5, AT4G11120, CESA2, ROP9, CYP96A12, MSR1,
AT4G22770, AT3G15460, AT2G15690, APR3, AT1G64880, AT2G38160, AT1G29980, AT1G18320, SKB1, MGE1, AT5G64670, PYRD, AT2G17630, PPR596, AT4G36010, NPC6, AT3G61820, HSP60-2, AT2G41090, AT2G45030, AT1G80130, XPL1, AT4G30800, PECT1, 4CL3,
AT1G23280, STH, AT1G35290, AT1G25510, CARB, AT1G06550, AT3G23940, GSTU20, emb1796, CDT1A, AKR4C11, AT1G65560, LSH10, AT1G80750, AT2G25150, AT5G67020, AT3G52040, MLP423, DBE1, mtHsc70-1, AT1G31660, AT4G05400, PCNA1, AT2G17670, AT3G26960,
UGP1, AT1G26460, AT3G44050, UGT78D2, SAHH2, AT5G16990, ISA3, AT1G52930, PWP2, AT1G06000, PRMT1A, PPC1, PDIL1-1, ESM1, XTH32, AT5G13520, AT1G18850, AT2G25270, PYRB, AT4G12410, FTSZ1-1, AT2G34350, MORF1, FIB2, AT1G11330,
AT4G34950, AT2G44830, LSH5, WDR55, AT2G46420, AT2G41800, AT2G26440, DHS1, AT5G60520, ATXR6, RBL, CESA5, AT4G28450, APR2, AT5G52380
